Pathway: AMP biosynthesis via de novo pathway
Organism: Corynebacterium glutamicum (strain R)

Class: Purine metabolism

Sub-pathway: AMP from IMP
Step 1 of 2: Adenylosuccinate synthetase, gene purA (cgR_2663), UniProt A4QHG2, EC 6.3.4.4
  IMP + L-aspartate + GTP = N(6)-(1,2-dicarboxyethyl)-AMP + GDP + phosphate + 2 H(+) [RHEA:15753]
  Cofactors: Mg(2+)
  Location: Cytoplasm
  Evidence for the pathway: by sequence model
